# T-box(Arg) regulon

Organism: Lactobacillus plantarum WCFS1
Source: RegPrecise 3
Regulator type: RNA regulatory element
Size: 1 genes in 1 operons
Method: comparative genomics reconstruction; positions are relative to the first gene's start codon

Regulated operons:
- argS. Element: TACGTCTAATGAGAA... at -226 (score 82.7). Genes: argS (lp_1391): Arginyl-tRNA synthetase (EC 6.1.1.19).

Biological process: Amino acid metabolism
Effector: Arg-tRNA
Regulator family: RF00230
Regulog: T-box(Arg) - Lactobacillaceae
